hsa-miR-4755-3p
Mus musculus, miRTarBase

Content: experimentally tested microRNA to target interactions; genes are those of the organism named

Weak evidence from HITS-CLIP聽, PMID 24038734 (2):
Slc35e2 Tmem127
